Category: Post-mortem elderly subjects with Alzheimer disease
Organism: Homo sapiens
Source: UniProt tissue, tissue

Members (4):
APBB1, TSHZ1, TSHZ2, TSHZ3